Reaction: UDP-D-glucose + Pelargonidin <-> UDP + Pelargonidin 3-O-glucoside (SABIO-RK)

Medicago truncatula: Hexosyltransferases (EC 2.4.1), UGT78G1 (A6XNC6). Source: A functional genomics approach to (iso)flavonoid glycosylation in the model legume Medicago truncatula (PMID 17437063).
  - UDP-D-glucose + Pelargonidin => Pelargonidin 3-O-glucoside + UDP